ModelSEED biochemistry: compounds

Willardiine (cpd02253): formula C7H9N3O4, charge 0, mass 199.0; SMILES [NH3+][C@@H](Cn1ccc(=O)[nH]c1=O)C(=O)[O-]; InChIKey FACUYWPMDKTVFU-BYPYZUCNSA-N; synonyms (2S)-2-azaniumyl-3-(2,4-dioxo-1,2,3,4-tetrahydropyrimidin-1-yl)propanoate; (2S)-2-azaniumyl-3-(2,4-dioxo-3,4-dihydropyrimidin-1(2H)-yl)propanoate; 3-(Uracil-1-yl)-L-alanine; 3-(uracil-1-yl)-L-alanine; KEGG C03584; MetaCyc CPD-666; ChEBI 57543; reaction: Uracil + O-Acetyl-L-serine <=> Acetate + H+ + Willardiine (rxn02245)
3beta-Hydroxysterol ester (cpd02256): formula C18H27O2R, charge 0, mass 394.0; SMILES *C(=O)O[C@H]1CCC2C(CCC3C4CCCC4CCC23)C1; KEGG C03587; reaction: 3beta-Hydroxysterol + Triglyceride <=> 3beta-Hydroxysterol ester + 1,2-Diacyl-sn-glycerol (rxn06569)
4,5alpha-Dihydrocortisone (cpd02257): formula C21H30O5, charge 0, mass 362.0; SMILES C[C@]12CCC(=O)C[C@@H]1CC[C@@H]1[C@@H]2C(=O)C[C@@]2(C)[C@H]1CC[C@]2(O)C(=O)CO; InChIKey YCLWEYIBFOLMEM-FZPGBCFJSA-N; KEGG C03588; MetaCyc CPD-286; reaction: NADP + 4,5alpha-Dihydrocortisone <=> NADPH + H+ + Cortisone (rxn02069)
Carboxymethyloxysuccinate (cpd02266): formula C6H5O7, charge -3, mass 189.0; SMILES O=C([O-])COC(CC(=O)[O-])C(=O)[O-]; InChIKey CIOXZGOUEYHNBF-UHFFFAOYSA-K; synonyms (Carboxymethoxy) succinic acid; 2-(carboxylatomethoxy)butanedioate; 2-(carboxylatomethoxy)butanedioate trianion; 2-(carboxylatomethoxy)butanedioate(3-); 2-(carboxylatomethoxy)succinate; 2-(carboxylatomethoxy)succinate trianion; carboxymethoxysuccinate; KEGG C03600; MetaCyc CPD-668; ChEBI 57992; reaction: Carboxymethyloxysuccinate => Fumarate + Glycolate (rxn00981)
Chloramphenicol 3-acetate (cpd02267): formula C13H14Cl2N2O6, charge 0, mass 364.0; SMILES CC(=O)OC[C@@H](NC(=O)C(Cl)Cl)[C@H](O)c1ccc([N+](=O)[O-])cc1; InChIKey VVOIFRARHIZCJD-GHMZBOCLSA-N; synonyms (2R,3R)-2-[(dichloroacetyl)amino]-3-hydroxy-3-(4-nitrophenyl)propyl acetate; acetic acid [2-(2,2-dichloroacetyl)amino-3-hydroxy-3-(4- nitrophenyl)-propyl] ester; KEGG C03601; MetaCyc CHLORAMPHENICOL-3-ACETATE; ChEBI 16730; reaction: Acetyl-CoA + Chloramphenicol <=> CoA + Chloramphenicol 3-acetate (rxn02199)
D-Hamamelose 2(1)-phosphate (cpd02269): formula C6H11O9P, charge -2, mass 259.0; SMILES O=P([O-])([O-])OC[C@]1(O)C(O)OC[C@@H](O)[C@H]1O; InChIKey CCVWXXPZLVDVMU-DUVQVXGLSA-L; KEGG C03606; reaction: ATP + D-Hamamelose <=> ADP + H+ + D-Hamamelose 2(1)-phosphate (rxn02673)
Deoxynucleoside phosphate (cpd02270): formula C5H8O6PR, charge -2, mass 197.0; SMILES *[C@H]1C[C@H](O)[C@@H](COP(=O)([O-])[O-])O1; KEGG C03607; reaction: ATP + H+ + Deoxynucleoside phosphate <=> ADP + Deoxynucleoside diphosphate (rxn06630)
Galactose oligosaccharide (cpd02271): formula C6H11O5R, charge 0, mass 164.0; SMILES *[C@@H]1O[C@H](CO)[C@H](O)[C@H](O)[C@H]1O; KEGG C03611; BiGG galogs; reaction: H2O + Galactose oligosaccharide <=> H+ + Galactose (rxn09984)
Inosine 5'-tetraphosphate (cpd02272): formula C10H11N4O17P4, charge -5, mass 584.0; SMILES O=c1[nH]cnc2c1ncn2[C@@H]1O[C@H](COP(=O)([O-])OP(=O)([O-])OP(=O)([O-])OP(=O)([O-])[O-])[C@@H](O)[C@H]1O; InChIKey CNCKBPIZHHRXIO-KQYNXXCUSA-I; KEGG C03614; reaction: H2O + Inosine 5'-tetraphosphate => Phosphate + H+ + ITP (rxn00516)
N-Acetoxy-4-aminobiphenyl (cpd02275): formula C14H13NO2, charge 0, mass 227.0; SMILES CC(=O)ONc1ccc(-c2ccccc2)cc1; InChIKey NRUZSSFWZUVQMS-UHFFFAOYSA-N; synonyms N-acetyloxy-[1,1'-biphenyl]-4-amine; N-hydroxy-4-aminobiphenyl O-acetylated conjugate; O-acetyl-N-([1,1'-biphenyl]-4-yl)hydroxylamine; acetic acid (4-phenylphenyl)amino ester; KEGG C03621; MetaCyc N-ACETOXY-4-AMINOBIPHENYL; ChEBI 16395; reaction: N-Hydroxy-4-acetylaminobiphenyl <=> N-Acetoxy-4-aminobiphenyl (rxn02978)
N-Hydroxy-4-aminobiphenyl (cpd02276): formula C12H11NO, charge 0, mass 185.0; synonyms Hydronitroxide radical; KEGG C03622, C20319; MetaCyc N-HYDROXY-4-AMINOBIPHENYL
NG,NG-Dimethyl-L-arginine (cpd02279): formula C8H19N4O2, charge 1, mass 203.0; SMILES CN(C)C(=[NH2+])NCCC[C@H]([NH3+])C(=O)[O-]; InChIKey YDGMGEXADBMOMJ-LURJTMIESA-O; synonyms (2S)-2-amino-5-(N',N'-dimethylcarbamimidamido)pentanoic acid; (2S)-2-azaniumyl-5-{[(dimethylamino)(iminio)methyl]amino}pentanoate; N,N-dimethylarginine; ADMA; N(5)-((dimethylamino)iminomethyl)-L-ornithine; N(G1,NG1-dimethylarginine; N(omega),N(omega)-dimethyl-L-arginine; N(omega),N(omega)-dimethyl-L-argininium; KEGG C03626; MetaCyc CPD-596; ChEBI 58326; reaction: H2O + NG,NG-Dimethyl-L-arginine => Citrulline + (CH3)2NH (rxn01819)
O-Phosphorylhydroxylamine (cpd02280): formula H2NO4P, charge -2, mass 112.0; SMILES NOP(=O)([O-])[O-]; InChIKey JZTPOMIFAFKKSK-UHFFFAOYSA-L; synonyms O-Phosphonohydroxylamine; KEGG C03629
Oleoylphosphatidylcholine (cpd02282): formula C27H51NO8PR, charge 0, mass 549.0; SMILES *C(=O)OC(COC(=O)CCCCCCC/C=C\CCCCCCCC)COP(=O)([O-])OCC[N+](C)(C)C; KEGG C03631
Phorbol-12,13-dibutyrate (cpd02283): formula C28H40O8, charge 0, mass 504.0; SMILES CCCC(=O)O[C@@H]1[C@@H](C)[C@@]2(O)[C@@H](C=C(CO)C[C@]3(O)C(=O)C(C)=C[C@@H]23)[C@@H]2C(C)(C)[C@]12OC(=O)CCC; InChIKey BQJRUJTZSGYBEZ-YVQNUNKESA-N; synonyms (1aR,1bS,4aR,7aS,7bS,8R,9R,9aS)-4a,7b-dihydroxy-3-(hydroxymethyl)-1,1,6,8-tetramethyl-5-oxo-1,1a,1b,4,4a,5,7a,7b,8,9-decahydro-9aH-cyclopropa[3,4]benzo[1,2-e]azulene-9,9a-diyl dibutanoate; PDBu; Phorbol 12,13-dibutanoate; phorbol 12,13-dibutanoate; phorbol 12,13-dibutyrate; KEGG C03634; MetaCyc PHORBOL-1213-DIBUTANOATE; ChEBI 17598; reaction: H2O + Phorbol-12,13-dibutyrate => H+ + Butyrate + Phorbol 13-butanoate (rxn02879)
Bis-gamma-glutamylcystine (cpd02287): formula C16H24N4O10S2, charge -2, mass 496.0; SMILES [NH3+][C@@H](CCC(=O)N[C@@H](CSSC[C@H](NC(=O)CC[C@H]([NH3+])C(=O)[O-])C(=O)[O-])C(=O)[O-])C(=O)[O-]; InChIKey GOZJYXJJQVGDOJ-XKNYDFJKSA-L; synonyms Bis-gamma-L-glutamyl-L-cystine; L-cysteine, L-gamma-glutamyl-, (2-2')-disulfide; L-cysteine, gamma-L-glutamyl-, (2-2')-disulfide; Oxidized gamma-L-glutamyl-L-cysteine; Oxidized gamma-glutamylcysteine; gamma-Glu-cys disulfide; oxidized gamma-glutamylcysteine; KEGG C03646; MetaCyc BIS-GAMMA-GLUTAMYLCYSTINE; reaction: NADP + 2 gamma-Glutamylcysteine <=> NADPH + H+ + Bis-gamma-glutamylcystine (rxn01980)
cis,trans-Hexadienedioate (cpd02288): formula C6H4O4, charge -2, mass 140.0; SMILES O=C([O-])/C=C\C=C\C(=O)[O-]; InChIKey TXXHDPDFNKHHGW-HSFFGMMNSA-L; synonyms (2Z,4E)-hexa-2,4-dienedioate; (E,Z)-muconate; cis,trans-1,3-butadiene-1,4-dicarboxylate; cis,trans-muconate; trans,cis-muconate; KEGG C03647; MetaCyc CPD-25638
trans-4-Hydroxy-D-proline (cpd02291): formula C5H9NO3, charge 0, mass 130.0; SMILES O=C([O-])[C@H]1C[C@H](O)C[NH2+]1; InChIKey PMMYEEVYMWASQN-IUYQGCFVSA-N; KEGG C03651
(3S,4R)-Ketose 1-phosphate (cpd02293): formula C6H11O9P, charge -2, mass 259.0; SMILES O=C(COP(=O)([O-])[O-])[C@@H](O)[C@H](O)C(O)CO; InChIKey ZKLLSNQJRLJIGT-VRLPGEHNSA-L; KEGG C03654
3-O-Methyl-myo-inositol (cpd02297): formula C7H14O6, charge 0, mass 194.0; SMILES CO[C@@H]1[C@@H](O)[C@H](O)[C@@H](O)[C@H](O)[C@@H]1O; InChIKey DSCFFEYYQKSRSV-ABXOWTNVSA-N; synonyms (1S,2R,3R,4S,5S,6R)-6-methoxycyclohexane-1,2,3,4,5-pentol; 1D-3-O-Methyl-myo-inositol; 1D-3-O-methyl-myo-inositol; L-bornesitol; KEGG C03660; MetaCyc CPD-1701; ChEBI 28310; reaction: S-Adenosyl-L-methionine + L-Inositol <=> S-Adenosyl-homocysteine + H+ + 3-O-Methyl-myo-inositol (rxn00885)
2'-Hydroxypseudobaptigenin (cpd02299): formula C15H9O7, charge -1, mass 302.0; SMILES O=c1cc(-c2cc(O)c(O)c(O)c2O)oc2cc([O-])ccc12; InChIKey LDAGXWNIKJJGNC-UHFFFAOYSA-M; KEGG C03662
2-Carboxy-cis,cis-muconate (cpd02303): formula C7H3O6, charge -3, mass 183.0; SMILES O=C([O-])/C=C\C=C(C(=O)[O-])C(=O)[O-]; InChIKey SLUDRBHRUDRZJZ-IWQZZHSRSA-K; synonyms (3Z)-buta-1,3-diene-1,1,4-tricarboxylate; 2-carboxylato-cis,cis-muconate; 2-carboxylato-cis,cis-muconate trianion; KEGG C03666; MetaCyc CPD-240; ChEBI 58114; reaction: O2 + 2,3-Dihydroxybenzoate => 2 H+ + 2-Carboxy-cis,cis-muconate (rxn01095)
3-(ADP)-2-phosphoglycerate (cpd02306): formula C13H15N5O16P3, charge -5, mass 591.0; SMILES Nc1ncnc2c1ncn2[C@@H]1O[C@H](COP(=O)([O-])OP(=O)([O-])OCC(OP(=O)([O-])[O-])C(=O)[O-])[C@@H](O)[C@H]1O; InChIKey FNEVPPRBJBZTAF-MDSCUQPFSA-I; synonyms 3-ADP-2-phosphoglycerate; 3-ADP-2-phosphoglycerate pentaanion; 5'-O-[({[2-carboxylato-2-(phosphonatooxy)ethoxy]phosphinato}oxy)phosphinato]adenosine; KEGG C03673; MetaCyc 3-ADP-2-PHOSPHOGLYCERATE; ChEBI 58381; reaction: H2O + 3-(ADP)-2-phosphoglycerate <=> Phosphate + 3-(ADP)-glycerate (rxn02790)
GABOB (cpd02309): formula C4H9NO3, charge 0, mass 119.0; SMILES [NH3+]CC(O)CC(=O)[O-]; InChIKey YQGDEPYYFWUPGO-UHFFFAOYSA-N; synonyms 4-Amino-3-hydroxybutanoate; 4-Amino-3-hydroxybutanoic acid; 4-amino-3-hydroxobutanoate; 4-amino-3-hydroxybutanoate; 4-amino-3-hydroxybutanoic acid; 4-ammonio-3-hydroxybutanoate; 4-azaniumyl-3-hydroxybutanoate; gamma-Amino-beta-hydroxybutyric acid; KEGG C03678; MetaCyc AMINOBUT-CPD; ChEBI 57630; reaction: H+ + 3-Hydroxy-L-glutamate => CO2 + GABOB (rxn02886)
4-Chlorobenzyl cyanide (cpd02310): formula C8H6ClN, charge 0, mass 151.0; SMILES N#CCc1ccc(Cl)cc1; InChIKey IVYMIRMKXZAHRV-UHFFFAOYSA-N; synonyms (4-chlorophenyl)acetonitrile; (p-chlorophenyl)acetonitrile; 4-Chlorophenylacetonitrile; 4-chlorobenzeneacetonitrile; 4-chlorophenylacetonitrile; p-chlorobenzyl cyanide; KEGG C03679; MetaCyc 4-CHLOROPHENYLACETONITRILE; ChEBI 17346; reaction: 2 H2O + 4-Chlorobenzyl cyanide => NH3 + 4-Chlorophenylacetate (rxn02891)
6-Acetamido-3-oxohexanoate (cpd02313): formula C8H12NO4, charge -1, mass 186.0; SMILES CC(=O)NCCCC(=O)CC(=O)[O-]; InChIKey GICCYAKQXAHHKY-UHFFFAOYSA-M; synonyms 3-oxo-6-acetamidohexanoate; KEGG C03682; MetaCyc 3-OXO-6-ACETAMIDOHEXANOATE; ChEBI 17982; reaction: 2-Oxoglutarate + 6-Acetamido-3-aminohexanoate <=> L-Glutamate + 6-Acetamido-3-oxohexanoate (rxn02829)
Dioctyl phthalate (cpd02318): formula C24H38O4, charge 0, mass 390.0; SMILES CCCCC(CC)COC(=O)c1ccccc1C(=O)OCC(CC)CCCC; InChIKey BJQHLKABXJIVAM-UHFFFAOYSA-N; synonyms 1,2-Benzenedicarboxylic acid bis(2-ethylhexyl) ester; Bis(2-ethylhexyl) o-phthalate; Bis(2-ethylhexyl)phthalate; Bis(ethylhexyl) phthalate; DEHP; Di(2-ethylhexyl) o-phthalate; Di(2-ethylhexyl)orthophthalate; Di(2-ethylhexyl)phthalate; KEGG C03690; MetaCyc BIS2-ETHYLHEXYLPHTHALATE; ChEBI 17747; reaction: H2O + Dioctyl phthalate => H+ + 2-Ethyl-1-hexanol + 2-Ethylhexyl phthalate (rxn02932)
D-Mannose 1,6-bisphosphate (cpd02320): formula C6H10O12P2, charge -4, mass 338.0; SMILES O=P([O-])([O-])OC[C@H]1O[C@H](OP(=O)([O-])[O-])[C@@H](O)[C@@H](O)[C@@H]1O; InChIKey RWHOZGRAXYWRNX-RWOPYEJCSA-J; KEGG C03693
Dithioerythritol disulfide (cpd02322): formula C8H18O4S4, charge 0, mass 306.0; reaction: H2S2O3 + DTE <=> Sulfite + H2S + Dithioerythritol disulfide (rxn06309)
L-5-Carboxymethylhydantoin (cpd02324): formula C5H5N2O4, charge -1, mass 157.0; SMILES O=C([O-])C[C@@H]1NC(=O)NC1=O; InChIKey DQQLZADYSWBCOX-REOHCLBHSA-M; synonyms L-5-carboxylatomethylhydantoin; L-5-carboxylatomethylhydantoin anion; [(4S)-2,5-dioxoimidazolidin-4-yl]acetate; KEGG C03703; MetaCyc CPD-587; ChEBI 57740; reaction: H2O + L-5-Carboxymethylhydantoin <=> H+ + N-Carbamoyl-L-aspartate (rxn01638)
N-Adenylyl-L-phenylalanine (cpd02326): formula C19H21N6O8P, charge -2, mass 492.0; SMILES Nc1ncnc2c1ncn2[C@@H]1O[C@H](COP(=O)([O-])N[C@@H](Cc2ccccc2)C(=O)[O-])[C@@H](O)[C@H]1O; InChIKey OXCQKAQOLIIWJO-URQYDQELSA-L; KEGG C03709; MetaCyc CPD-485; reaction: ATP + L-Phenylalanine => PPi + H+ + N-Adenylyl-L-phenylalanine (rxn00486)
N-CBZ-glycine (cpd02327): formula C10H10NO4, charge -1, mass 208.0; SMILES O=C([O-])CNC(=O)OCc1ccccc1; InChIKey CJUMAFVKTCBCJK-UHFFFAOYSA-M; synonyms N-benzyloxycarbonylglycine; Cbz-glycinate; N-Benzyloxycarbonylglycine; N-benzyloxycarbonylglycinate anion; N-benzyloxycarbonylglycinate(1-); Z-glycinate; {[(benzyloxy)carbonyl]amino}acetate; KEGG C03710; MetaCyc CPD-214; ChEBI 368997; reaction: H2O + H+ + N-CBZ-glycine => CO2 + Glycine + Phenylcarbinol (rxn01853)